Candidate Homo sapiens genes, from OCR of the figure and alias matching: ANGPT2, VPS51, ACE, ATR, ANTXR1, MMAB, SERPINA2, HADHA, PLAT, SERPINE1, PLG

Caption: Virchow’s triad in the thrombogenesis in COVID-19. Virchow’s triad consists of abnormal vessel wall (endotheliitis, endothelial dysfunction with loss of glycocalyx, endothelial disruption), abnormal flow (due to hyper-viscosity, immune activation, high fibrinogen, impaired microcirculation due to hypoxia and turbulent flow due to microthrombi), and hypercoagulable state (inhibition of plasminogen system due to unopposed canonical renin-angiotensin pathway, platelet dysfunction, complement activation (not shown), and hyperimmune response)
Paper: Thrombosis in Coronavirus disease 2019 (COVID-19) through the prism of Virchow’s triad. Sakir Ahmed, et al. Clin Rheumatol. 2020 Jul 11 :1-15. PMC7353835, F1
Pathway figure: Virchow’s triad in the thrombogenesis in COVID-19
